RPS2 (ribosomal protein S2)
Signalling relations curated in SPIKE. Organism: Homo sapiens.

- Member of: 40S ribosomal complex (complex); Ribosomal proteins (family)
- Interacts with: ZNF277 (IP) [PMID 16713569]; MPP3 (IP) [PMID 16169070]; STAU1 (Y2H) [PMID 17145710]